alpha-L-Fuc-(1->3)-beta-D-Ribf-(1->4)-[alpha-L-Fuc-(1->2)]-beta-D-Gal-(1->3)-alpha-D-GlcNAc-PP-Und (cpd47252) in ModelSEED biochemistry

formula C86H141NO29P2, charge -2, mass 1714.996; SMILES CC(=O)N[C@H]1[C@@H](OP(=O)([O-])OP(=O)([O-])OC/C=C(/C)CC/C=C(/C)CC/C=C(/C)CC/C=C(/C)CC/C=C(/C)CC/C=C(/C)CC/C=C(/C)CC/C=C(/C)CC/C=C(\C)CC/C=C(\C)CCC=C(C)C)O[C@H](CO)[C@@H](O)[C@@H]1O[C@@H]1O[C@H](CO)[C@H](O[C@@H]2O[C@H](CO)[C@@H](O[C@@H]3O[C@@H](C)[C@@H](O)[C@@H](O)[C@@H]3O)[C@H]2O)[C@H](O)[C@H]1O[C@@H]1O[C@@H](C)[C@@H](O)[C@@H](O)[C@@H]1O; InChIKey AYFKLJZTJBZWQG-ZWLXZSKJSA-L

Synonyms: alpha-L-fucopyranosyl-(1->3)-beta-D-ribofuranosyl-(1->4)-[alpha-Lfucopyranosyl-(1->2)]-beta-D-galactopyranosyl-(1->3)-N-acetyl-alpha-D-glucosaminyl-diphospho-ditrans,octacis-undecaprenol

MetaCyc CPD-23805

Formed in:
- GDP-beta-L-fucose + beta-D-Ribf-(1->4)-[alpha-L-Fuc-(1->2)]-beta-D-Gal-(1->3)-alpha-D-GlcNAc-PP-undecaprenol <=> GDP + H+ + alpha-L-Fuc-(1->3)-beta-D-Ribf-(1->4)-[alpha-L-Fuc-(1->2)]-beta-D-Gal-(1->3)-alpha-D-GlcNAc-PP-Und (rxn60409)
Consumed in:
- Acetyl-CoA + alpha-L-Fuc-(1->3)-beta-D-Ribf-(1->4)-[alpha-L-Fuc-(1->2)]-beta-D-Gal-(1->3)-alpha-D-GlcNAc-PP-Und <=> CoA + 3-O-acetyl-alpha-L-Fuc-(1->3)-beta-D-Ribf-(1->4)-[alpha-L-Fuc-(1->2)]-beta-D-Gal-(1->3)-alpha-D-GlcNAc-PP-Und (rxn57743)